Drug: Salnacedin (USAN/INN)
KEGG drug D05793

Properties:
* Formula: C12H13NO5S
* Exact mass: 283.0514
* Mol weight: 283.30

Efficacy:
* Anti-inflammatory (topical)

Class:
* Anti-inflammatory
* DG01504  Nonsteroidal anti-inflammatory drug (NSAID)
* DG01909  Anti-inflammatory drug, salicylic acid derivatives

Classification:
* Drug groups > Anti-inflammatory > DG01504  Nonsteroidal anti-inflammatory drug (NSAID) > DG01909  Anti-inflammatory drug, salicylic acid derivatives

Cross-references:
* CAS: 87573-01-1
* PubChem: 47207454
* LigandBox: D05793
